Pathway figure: HDL metabolic pathways and current drugs under development
Paper: HDL, Atherosclerosis, and Emerging Therapies. Anouar Hafiane, et al. Cholesterol. 2013;2013:891403. PMC3678415, F1
Text mining of the figure suggests these Homo sapiens genes: ABCG8, ABCG5, ABCA1, LDLR, LCAT, CETP, TG, PLTP, HDL3
Text mining of the figure suggests these Mus musculus genes: Abcg8, Abcg5, Abca1, Ldlr, Lcat, Tg, hl, Pltp, Hdl3, Hdl2

Caption: Schematic diagram of HDL metabolic pathways and current drugs under development. Numbers in circles refer to . Pathway influencing HDL cholesterol metabolism, flux, and potential targets of therapeutic interventions. Both liver and intestine synthesize apolipoprotein A-I (ApoA-I) secreted as lipid-poor particles. These particles are lipidated with phospholipids and cholesterol via the hepatocyte ATP-binding cassette A1 (ABCA1) transporter to form nascent HDL. In peripheral tissues these HDL particles obtain free cholesterol via the macrophage ABCA1 and ABCG1 transporters, which are regulated by LXRs and miR-33. Free cholesterol transferred via ABCA1 and ABCG1 onto HDL is esterified by lecithin: cholesterol acyltransferase (LCAT) to form cholesteryl esters (CE). Mature HDL thus formed exchange CE trough cholesteryl ester transfer protein (CETP) onto apoB-containing lipoproteins, (VLDL and LDL) with subsequent uptake in the liver via the low-density lipoprotein receptor (LDLR). PLTP mediates transfer of phospholipid from triglyceride from VLDL into HDL, which promote HDL remodeling. The resulting HDL3 particles can be either taken up by the liver via SB-B1 or modified by hepatic lipase (HL) and endothelial lipase (EL), which hydrolyze HDL phospholipids and triglycerides. Metabolism by EL releases lipid-poor apoA-I, which can be catabolized in kidney. Targets of HDL-directed therapeutic interventions are indicated by red arrow.
